Organism: Synechococcus sp. (strain JA-3-3Ab) (Cyanobacteria bacterium Yellowstone A-Prime)

Sub-pathway: spermidine from putrescine
Step 1 of 1: Polyamine aminopropyltransferase, gene speE (CYA_0575), UniProt Q2JQS1, EC 2.5.1.16
  S-adenosyl 3-(methylsulfanyl)propylamine + putrescine = S-methyl-5'-thioadenosine + spermidine + H(+) [RHEA:12721]
  Location: Cytoplasm
  Evidence for the pathway: by sequence model

Pathway: spermidine biosynthesis (amine and polyamine biosynthesis) in Synechococcus sp. (strain JA-3-3Ab) (Cyanobacteria bacterium Yellowstone A-Prime).
